Organism: Homo sapiens
Assembly: Heterodimer

Components:
RUNX3 (Runt-related transcription factor 3, UniProt Q13761), 1 copy
CBFB (Core-binding factor subunit beta, UniProt Q13951), 1 copy

Evidence: physical interaction evidence used in manual assertion (ECO:0000353); intact:EBI-24418447
References: PMID 20483917, PMID 11276260, PMID 39696918

Complex: RUNX-CBFB transcription factor complex, RUNX3 variant
Complex Portal accession: CPX-26520

Transcription factor complex that plays an essential role in the in the DNA damage response by regulating positively regulates homologous recombination repair. The RUNX protein binds to binds to TGTGGNNN core sequences, typically TGTGGTTT or TGTGGTCA. DNA binding is stabilised by the presence of CBFB.

Properties: The Runt domain (IPR013524) of the RUNX protein binds to the major groove of DNA and dimerization with CBFB allosterically enhancing the DNA‐binding activity of RUNX without itself contacting DNA. The RUNX Runt domain and CBFB interact over a large continuous curved interface

Gene Ontology: RNA polymerase II cis-regulatory region sequence-specific DNA binding (GO:0000978); DNA-binding transcription factor activity, RNA polymerase II-specific (GO:0000981); regulation of transcription by RNA polymerase II (GO:0006357); core-binding factor complex (GO:0016513)